Carmustine (part 2 of 2)
Homo sapiens, Comparative Toxicogenomics Database, MeSH D002330

- MGST2 mRNA affects the susceptibility to Carmustine (PMID 16365179)
- MLH1 protein affects the susceptibility to Carmustine (PMID 18430789)
- MLPH mRNA affects the susceptibility to Carmustine (PMID 16365179)
- MPG protein results in decreased susceptibility to Carmustine (PMID 16288039)
- MPST mRNA affects the susceptibility to Carmustine (PMID 16365179)
- MRCL3 mRNA affects the susceptibility to Carmustine (PMID 16365179)
- MSF mRNA affects the susceptibility to Carmustine (PMID 16365179)
- MSH2 protein affects the susceptibility to Carmustine (PMID 18430789)
- MT1F mRNA affects the susceptibility to Carmustine (PMID 16365179)
- MT1X mRNA affects the susceptibility to Carmustine (PMID 16365179)
- MT2A mRNA affects the susceptibility to Carmustine (PMID 16365179)
- MTURN mRNA affects the susceptibility to Carmustine (PMID 16365179)
- NBL1 mRNA affects the susceptibility to Carmustine (PMID 16365179)
- NFAT5 mRNA affects the susceptibility to Carmustine (PMID 16365179)
- NFIB mRNA affects the susceptibility to Carmustine (PMID 16365179)
- NFIX mRNA affects the susceptibility to Carmustine (PMID 16365179)
- Carmustine results in increased activity of [NFKB1 protein binds to NFKB1 protein] (PMID 12675310)
- Carmustine results in increased activity of [NFKB1 protein binds to RELA protein] (PMID 12675310)
- NFKBIA gene mutant form inhibits the reaction [Carmustine results in increased activity of [NFKB1 protein binds to NFKB1 protein]] (PMID 12675310)
- NFKBIA gene mutant form inhibits the reaction [Carmustine results in increased activity of [NFKB1 protein binds to RELA protein]] (PMID 12675310)
- NFKBIA gene mutant form results in increased susceptibility to Carmustine (PMID 12675310)
- NFKBIA mRNA results in increased susceptibility to Carmustine (PMID 16365179)
- NIN mRNA affects the susceptibility to Carmustine (PMID 16365179)
- NKD2 mRNA affects the susceptibility to Carmustine (PMID 16365179)
- NOS2 protein results in decreased susceptibility to Carmustine (PMID 15110396)
- [NOS2 protein results in increased chemical synthesis of S-Nitrosoglutathione] which results in decreased susceptibility to Carmustine (PMID 15110396)
- NOTCH2NLA mRNA affects the susceptibility to Carmustine (PMID 16365179)
- NPAS2 mRNA affects the susceptibility to Carmustine (PMID 16365179)
- NPL mRNA affects the susceptibility to Carmustine (PMID 16365179)
- NR2F1 mRNA affects the susceptibility to Carmustine (PMID 16365179)
- OGG1 protein results in decreased susceptibility to Carmustine (PMID 11181913, 11741815)
- P3H3 mRNA affects the susceptibility to Carmustine (PMID 16365179)
- Disulfiram promotes the reaction [Carmustine results in increased cleavage of PARP1 protein] (PMID 24193513)
- PCDHB2 mRNA affects the susceptibility to Carmustine (PMID 16365179)
- PDE5A mRNA affects the susceptibility to Carmustine (PMID 16365179)
- PGM2 mRNA affects the susceptibility to Carmustine (PMID 16365179)
- PHC2 mRNA affects the susceptibility to Carmustine (PMID 16365179)
- PHLDA1 mRNA affects the susceptibility to Carmustine (PMID 16365179)
- PIK3C3 mRNA affects the susceptibility to Carmustine (PMID 16365179)
- PIK3CD mRNA affects the susceptibility to Carmustine (PMID 16365179)
- PITPNC1 mRNA affects the susceptibility to Carmustine (PMID 16365179)
- PKP3 mRNA affects the susceptibility to Carmustine (PMID 16365179)
- PLEKHG5 mRNA affects the susceptibility to Carmustine (PMID 16365179)
- POLG2 mRNA affects the susceptibility to Carmustine (PMID 16365179)
- POPDC3 mRNA affects the susceptibility to Carmustine (PMID 16365179)
- PREX1 mRNA affects the susceptibility to Carmustine (PMID 16365179)
- PRKAA2 mRNA affects the susceptibility to Carmustine (PMID 16365179)
- PRRX2 mRNA affects the susceptibility to Carmustine (PMID 16365179)
- PRSS12 mRNA affects the susceptibility to Carmustine (PMID 16365179)
- QPCT mRNA affects the susceptibility to Carmustine (PMID 16365179)
- RAB27B mRNA affects the susceptibility to Carmustine (PMID 16365179)
- RBM19 mRNA affects the susceptibility to Carmustine (PMID 16365179)
- RGCC mRNA affects the susceptibility to Carmustine (PMID 16365179)
- RGP1 mRNA affects the susceptibility to Carmustine (PMID 16365179)
- RHOBTB3 mRNA affects the susceptibility to Carmustine (PMID 16365179)
- S1PR3 mRNA affects the susceptibility to Carmustine (PMID 16365179)
- SAT1 mRNA affects the susceptibility to Carmustine (PMID 16365179)
- SCAMP5 mRNA affects the susceptibility to Carmustine (PMID 16365179)
- SCN8A mRNA affects the susceptibility to Carmustine (PMID 16365179)
- SDC1 mRNA affects the susceptibility to Carmustine (PMID 16365179)
- SEMA3A mRNA affects the susceptibility to Carmustine (PMID 16365179)
- SERPINB1 mRNA affects the susceptibility to Carmustine (PMID 16365179)
- SF1 mRNA affects the susceptibility to Carmustine (PMID 16365179)
- SLC14A1 mRNA affects the susceptibility to Carmustine (PMID 16365179)
- SLC15A2 mRNA affects the susceptibility to Carmustine (PMID 16365179)
- SLC22A5 mRNA affects the susceptibility to Carmustine (PMID 16365179)
- SLPI mRNA affects the susceptibility to Carmustine (PMID 16365179)
- Pyruvates inhibits the reaction [SOD2 protein results in increased susceptibility to Carmustine] (PMID 8877099)
- SOD2 mRNA affects the susceptibility to Carmustine (PMID 16365179)
- SOD2 protein results in increased susceptibility to Carmustine (PMID 8877099)
- SOX9 mRNA affects the susceptibility to Carmustine (PMID 16365179)
- SPARC mRNA affects the susceptibility to Carmustine (PMID 16365179)
- SPATA12 mRNA affects the susceptibility to Carmustine (PMID 16365179)
- SPEN mRNA affects the susceptibility to Carmustine (PMID 16365179)
- SQLE mRNA affects the susceptibility to Carmustine (PMID 16365179)
- ST3GAL1 mRNA affects the susceptibility to Carmustine (PMID 16365179)
- STC1 mRNA affects the susceptibility to Carmustine (PMID 16365179)
- STMN1 mRNA affects the susceptibility to Carmustine (PMID 17440165)
- STXBP6 mRNA affects the susceptibility to Carmustine (PMID 16365179)
- SYNPO2 mRNA affects the susceptibility to Carmustine (PMID 16365179)
- TAGLN mRNA affects the susceptibility to Carmustine (PMID 16365179)
- TBX3 mRNA affects the susceptibility to Carmustine (PMID 16365179)
- TCIM mRNA results in increased susceptibility to Carmustine (PMID 16365179)
- TDRP mRNA affects the susceptibility to Carmustine (PMID 16365179)
- TERT protein mutant form results in decreased susceptibility to Carmustine (PMID 12488552)
- TFAP2C mRNA affects the susceptibility to Carmustine (PMID 16365179)
- TFDP1 mRNA affects the susceptibility to Carmustine (PMID 16365179)
- TFPI2 mRNA affects the susceptibility to Carmustine (PMID 16365179)
- THBD mRNA affects the susceptibility to Carmustine (PMID 16365179)
- TMEM158 mRNA affects the susceptibility to Carmustine (PMID 16365179)
- TMEM19 mRNA affects the susceptibility to Carmustine (PMID 16365179)
- TMPRSS15 mRNA affects the susceptibility to Carmustine (PMID 16365179)
- TNC mRNA affects the susceptibility to Carmustine (PMID 16365179)
- TNFAIP3 mRNA results in increased susceptibility to Carmustine (PMID 16365179)
- TNFRSF19 mRNA affects the susceptibility to Carmustine (PMID 16365179)
- TNFSF10 mRNA affects the susceptibility to Carmustine (PMID 16365179)
- [Carmustine co-treated with O(6)-benzylguanine] results in increased expression of TP53 protein (PMID 15735757)
- TP53 protein modified form affects the susceptibility to Carmustine (PMID 11861384)
- TP53 protein results in decreased susceptibility to Carmustine (PMID 16193384)
- TP53 results in increased susceptibility to Carmustine (PMID 10455409)
- TPD52L1 mRNA affects the susceptibility to Carmustine (PMID 16365179)
- TRIM50 mRNA affects the susceptibility to Carmustine (PMID 16365179)
- TUFM mRNA affects the susceptibility to Carmustine (PMID 16365179)
- TULP3 mRNA affects the susceptibility to Carmustine (PMID 16365179)
- VAMP4 mRNA affects the susceptibility to Carmustine (PMID 16365179)
- VAT1L mRNA affects the susceptibility to Carmustine (PMID 16365179)
- VLDLR mRNA affects the susceptibility to Carmustine (PMID 16365179)
- WASF2 mRNA affects the susceptibility to Carmustine (PMID 16365179)
- WFDC1 mRNA affects the susceptibility to Carmustine (PMID 16365179)
- WNT5A mRNA affects the susceptibility to Carmustine (PMID 16365179)
- WT1 results in decreased susceptibility to Carmustine (PMID 20820871)
- ZC3H13 mRNA affects the susceptibility to Carmustine (PMID 16365179)
- ZNF112 mRNA affects the susceptibility to Carmustine (PMID 16365179)
- ZNF655 mRNA affects the susceptibility to Carmustine (PMID 16365179)

Effects on cell and tissue processes:
- [Carmustine co-treated with TP53] results in increased apoptotic process, in Neuroglia, Cell Line, Tumor (PMID 10455409)
- Carmustine results in decreased apoptotic process, in Neuroglia, Cell Line, Tumor (PMID 12154034)
- Carmustine results in increased apoptotic process, in Neuroglia, Cell Line, Tumor (PMID 12154034, 18089819)
- [Carmustine co-treated with O(6)-benzylguanine] results in decreased cell cycle, in Brain, Cell Line, Tumor (PMID 9918549)
- Carmustine results in decreased cell cycle, in Neuroglia, Cell Line, Tumor (PMID 10455409)
- bromopyruvate promotes the reaction [Carmustine results in increased cell death], in Neuroglia, Cell Line, Tumor (PMID 32109525)
- Carmustine results in increased cell death, in Lung, Cell Line, Tumor (PMID 11741815)
- Carmustine results in increased cell death, in Cerebrum, Cell Line, Tumor (PMID 11307620)
- Carmustine results in increased cell death, in Brain, Cell Line, Tumor (PMID 24193513)
- Disulfiram promotes the reaction [Carmustine results in increased cell death], in Brain, Cell Line, Tumor (PMID 24193513)
- OGG1 protein inhibits the reaction [Carmustine results in increased cell death], in Lung, Cell Line, Tumor (PMID 11741815)
- [Carmustine co-treated with Tamoxifen] results in decreased cell population proliferation, in Neuroglia, Cell Line, Tumor (PMID 10505046)
- Carmustine results in decreased cell population proliferation, in Neuroglia, Cell Line, Tumor (PMID 10505046)
- Carmustine results in decreased cell population proliferation, in Brain, Cell Line, Tumor (PMID 24193513)
- Disulfiram promotes the reaction [Carmustine results in decreased cell population proliferation], in Brain, Cell Line, Tumor (PMID 24193513)
- Carmustine results in increased DNA alkylation, in Brain, Cell Line, Tumor (PMID 24193513)
- Disulfiram promotes the reaction [Carmustine results in increased DNA alkylation], in Brain, Cell Line, Tumor (PMID 24193513)
- Carmustine results in increased DNA catabolic process, in Neuroglia, Cell Line, Tumor (PMID 18089819)
- TP53 inhibits the reaction [Carmustine results in increased DNA catabolic process], in Neuroglia, Cell Line, Tumor (PMID 18089819)
- [bromopyruvate results in increased susceptibility to Carmustine] which results in increased DNA modification, in Neuroglia, Cell Line, Tumor (PMID 32109525)
- Carmustine results in increased DNA modification, in Neuroglia, Cell Line, Tumor (PMID 32109525)
- [Amitrole co-treated with Buthionine Sulfoximine co-treated with Carmustine co-treated with Hydrogen Peroxide] results in decreased glutathione biosynthetic process, in Hep G2 Cells (PMID 19723100)
- [Amitrole co-treated with Buthionine Sulfoximine co-treated with Carmustine] results in decreased glutathione biosynthetic process, in Hep G2 Cells (PMID 19723100)
- [Buthionine Sulfoximine co-treated with Carmustine co-treated with Hydrogen Peroxide] results in decreased glutathione biosynthetic process, in Hep G2 Cells (PMID 19723100)
- [Buthionine Sulfoximine co-treated with Carmustine] results in decreased glutathione biosynthetic process, in Hep G2 Cells (PMID 19723100)
- Quercetin inhibits the reaction [[Buthionine Sulfoximine co-treated with Carmustine co-treated with Hydrogen Peroxide] results in decreased glutathione biosynthetic process], in Hep G2 Cells (PMID 19723100)
- Rutin inhibits the reaction [[Buthionine Sulfoximine co-treated with Carmustine co-treated with Hydrogen Peroxide] results in decreased glutathione biosynthetic process], in Hep G2 Cells (PMID 19723100)
- Carmustine results in increased glutathione metabolic process, in Neuroglia, Cell Line, Tumor (PMID 32109525)
- [Carmustine results in increased glutathione metabolic process] which results in decreased abundance of Glutathione, in Neuroglia, Cell Line, Tumor (PMID 32109525)
- Carmustine results in decreased lactate biosynthetic process, in Neuroglia, Cell Line, Tumor (PMID 32109525)
- Carmustine results in decreased leukocyte chemotaxis, in Neutrophils (PMID 3973653)
- Carmustine promotes the reaction [protocatechuic acid promotes the reaction [Iron results in increased membrane lipid catabolic process]], in Salivary Glands, Cell Line, Tumor (PMID 12570031)
- Carmustine promotes the reaction [protocatechuic acid promotes the reaction [Iron results in increased membrane lipid catabolic process]], in Gingiva, Epithelial Cells, Cell Line (PMID 12570031)
- [Carmustine results in increased susceptibility to bromopyruvate] which results in increased negative regulation of glycolytic process, in Neuroglia, Cell Line, Tumor (PMID 32109525)
- [[Carmustine results in increased susceptibility to bromopyruvate] which results in increased negative regulation of glycolytic process] which results in decreased abundance of Lactic Acid, in Neuroglia, Cell Line, Tumor (PMID 32109525)
- Carmustine results in increased negative regulation of mitotic cell cycle, in Brain, Cell Line, Tumor (PMID 24193513)
- Disulfiram promotes the reaction [Carmustine results in increased negative regulation of mitotic cell cycle], in Brain, Cell Line, Tumor (PMID 24193513)
- Carmustine promotes the reaction [bromopyruvate results in increased positive regulation of cell death], in Neuroglia, Cell Line, Tumor (PMID 32109525)
- Carmustine results in increased positive regulation of cell death, in Neuroglia, Cell Line, Tumor (PMID 32109525)
- Pyruvates inhibits the reaction [Carmustine results in increased positive regulation of cell death], in Neuroglia, Cell Line, Tumor (PMID 8877099)
- SOD2 protein promotes the reaction [Carmustine results in increased positive regulation of cell death], in Neuroglia, Cell Line, Tumor (PMID 8877099)
- [Buthionine Sulfoximine co-treated with Carmustine co-treated with Amitrole] promotes the reaction [Hydrogen Peroxide results in increased reactive oxygen species biosynthetic process], in Hep G2 Cells (PMID 19723100)
- [Buthionine Sulfoximine co-treated with Carmustine] promotes the reaction [Hydrogen Peroxide results in increased reactive oxygen species biosynthetic process], in Hep G2 Cells (PMID 19723100)
- Quercetin inhibits the reaction [[Buthionine Sulfoximine co-treated with Carmustine co-treated with Amitrole] promotes the reaction [Hydrogen Peroxide results in increased reactive oxygen species biosynthetic process]], in Hep G2 Cells (PMID 19723100)
- Quercetin inhibits the reaction [[Buthionine Sulfoximine co-treated with Carmustine] promotes the reaction [Hydrogen Peroxide results in increased reactive oxygen species biosynthetic process]], in Hep G2 Cells (PMID 19723100)
- Rutin inhibits the reaction [[Buthionine Sulfoximine co-treated with Carmustine] promotes the reaction [Hydrogen Peroxide results in increased reactive oxygen species biosynthetic process]], in Hep G2 Cells (PMID 19723100)
- [bromopyruvate results in increased response to antineoplastic agent] which results in increased susceptibility to Carmustine, in Neuroglia, Cell Line, Tumor (PMID 32109525)
